Causal activity model. Organism: Mus musculus.

1. receptor ligand activity, enabled by Agt [direct assay: PMID 27217404]; Agt [direct assay: PMID 23446738]
   part of: adenylate cyclase-activating G protein-coupled receptor signaling pathway (part of angiotensin-mediated vasodilation involved in regulation of systemic arterial blood pressure) [PMID 27217404]
   directly positively regulates (+) step 2 (Mrgprd G protein-coupled peptide receptor activity) [direct assay: PMID 27217404]
2. G protein-coupled peptide receptor activity, enabled by Mrgprd [direct assay: PMID 27217404]
   part of: adenylate cyclase-activating G protein-coupled receptor signaling pathway (part of angiotensin-mediated vasodilation involved in regulation of systemic arterial blood pressure) [PMID 27217404]
3. gene expression
   output: Agt
4. aspartate 4-decarboxylase activity
   Agt => Agt
5. metallocarboxypeptidase activity, enabled by Cpa3 [mutant phenotype, sequence orthology: PMID 15173164, PMID 31466718]
   Agt + water => Agt
   occurs in: extracellular region [PMID 15173164]
   part of: angiotensin maturation [PMID 15173164]
6. aspartic-type endopeptidase activity, enabled by Ren1 [direct assay: PMID 6337154]
   water + Agt => Agt
   occurs in: extracellular region [PMID 10318840]
   part of: angiotensin maturation [PMID 6337154]

Gene products: Agt, Cpa3, Mrgprd, Ren1

Model: Angiotensin Maturation 2 (Mouse)
Describes both the production of angiogenin (1-7) and almanadine. It is not clear if one or both activate the receptor physiologically.
wasDerivedFrom: gomodel:R-HSA-2022377 [IRI]